# MTHFD2 (methylenetetrahydrofolate dehydrogenase (NADP+ dependent) 2, methenyltetrahydrofolate cyclohydrolase)

Organism: Homo sapiens
Source: PhosphoSitePlus regulatory sites

Modified sites with a known effect (2):
- K50 acetylation: RKLAQQIkQEVRQEV | domain THF_DHG_CYH | function: protein stabilization | process: carcinogenesis, induced; cell growth, induced | note: K50 acetylation supports NADPH production and breast cancer  tumor growth, | PMID 35349697
- K88 acetylation: SHSYVLNkTRAAAVV | domain THF_DHG_CYH | function: enzymatic activity, inhibited | PMID 32811824

Protein type: Carbohydrate Metabolism - glyoxylate and dicarboxylate; Cofactor and Vitamin Metabolism - one carbon pool by folate; EC 1.5.1.15; EC 3.5.4.9; Hydrolase; Mitochondrial; Oxidoreductase
UniProt: P13995
